Organism: Homo sapiens
Source: PhosphoSitePlus disease-associated sites

Proteins with other changes (1):
- DSP (desmoplakin): S299-p mutation of site; PMID 12373648

Disease: ARVC
